Text mining of the figure suggests these Homo sapiens genes: PAK2, TSC1, MTOR

Caption: Working model of TGF-β actions in renal interstitial fibrogenesis. The canonical pathway through smad2/3 contributes primarily to the transition of fibroblasts into myofibroblasts and to the transcriptional activation of various extracellular matrix proteins in myofibroblasts as well as in epithelial and nonepithelial glomerular and tubular cells. The noncanonical (smad-independent) pathways are initiated by activation of PI3K which is a branch point for the activation of PAK2-Abl. The latter induces fibroblast proliferation, thereby increasing the number of myofibroblast precursors. PI3K also activates Akt. One of its downstream targets is TSC2 which becomes phosphorylated and thereby inactivated. Active (nonphosphorylated) TSC2 functions as a GTPase-activating protein (GAP) protein converting mTORC1-activating Rheb-GTP to Rheb-GDP. Thus, active TSC2 is an inhibitor of mTORC1, and loss of TSC2 activity by phosphorylation increases mTORC1 activity. This activates downstream substrates including P70S6 kinase, a translational activator of many proteins including cell cycle proteins and hence, proliferation. The Akt → mTORC1 → P70S6K branch pathway contributes also to fibroblast proliferation. Thus, in fibroblasts, the noncanonical and canonical TGF-β pathways closely collaborate: the noncanonical pathway induces fibroblast proliferation and the canonical smad2/3 pathway induces transition of the increased number of fibroblasts into active myofibroblasts and acts in these latter cells as transcriptional activator of multiple extracellular matrix proteins as well as regulators of matrix accumulation.
Paper: Noncanonical TGF-β pathways, mTORC1 and Abl, in renal interstitial fibrogenesis. Shinong Wang, et al. Am J Physiol Renal Physiol. 2010 Jan;298(1):F142-F149. PMC2806113, F6
Pathway figure: Working model of TGFB actions in renal interstitial fibrogenesis
